A KEGG organism pathway
Organism: Homo sapiens (human) (Eukaryotes > Animals > Mammals > Primates)

Interactions and regulation
  CD80/CD86 activates CD28 and CTLA4.
  VEGFA activates FLT1.
  ANGPT1 binds TEK.
  ITGAL/ITGB2 binds ICAM1.
  TLR2/TLR4 indirectly activates FOS/JUN.
  TNFSF11 activates TNFRSF11A.

Genes
  ATP6V1FP2 (101927180): V-type proton ATPase subunit F-like [K02151]
  IGH (102723407): immunoglobulin heavy variable 4-38-2-like [K06856]
  TCIRG1 (10312): T cell immune regulator 1, ATPase H+ transporting V0 subunit a3 [K02154]
  TNFSF13B (10673): TNF superfamily member 13b [K05476]
  ATP6V1G3 (127124): ATPase H+ transporting V1 subunit G3 [K02152]
  CSF1 (1435): colony stimulating factor 1 [K05453]
  CSF2 (1437): colony stimulating factor 2 [K05427]
  CTLA4 (1493): cytotoxic T-lymphocyte associated protein 4 [K06538]
  CTSK (1513): cathepsin K [K01371; EC 3.4.22.38]
  CTSL (1514): cathepsin L [K01365; EC 3.4.22.15]
  ATP6V0E2 (155066): ATPase H+ transporting V0 subunit e2 [K02153]
  FLT1 (2321): fms related receptor tyrosine kinase 1 [K05096; EC 2.7.10.1]
  FOS (2353): Fos proto-oncogene, AP-1 transcription factor subunit [K04379]
  ATP6V0A2 (23545): ATPase H+ transporting V0 subunit a2 [K02154]
  ATP6V0D2 (245972): ATPase H+ transporting V0 subunit d2 [K02146]
  ATP6V1C2 (245973): ATPase H+ transporting V1 subunit C2 [K02148]
  ANGPT1 (284): angiopoietin 1 [K05465]
  CXCL1 (2919): C-X-C motif chemokine ligand 1 [K05505]
  CXCL2 (2920): C-X-C motif chemokine ligand 2 [K05505]
  CXCL3 (2921): C-X-C motif chemokine ligand 3 [K05505]
  HLA-DMA (3108): major histocompatibility complex, class II, DM alpha [K06752]
  HLA-DMB (3109): major histocompatibility complex, class II, DM beta [K06752]
  HLA-DOA (3111): major histocompatibility complex, class II, DO alpha [K06752]
  HLA-DOB (3112): major histocompatibility complex, class II, DO beta [K06752]
  HLA-DPA1 (3113): major histocompatibility complex, class II, DP alpha 1 [K06752]
  HLA-DPB1 (3115): major histocompatibility complex, class II, DP beta 1 [K06752]
  HLA-DQA1 (3117): major histocompatibility complex, class II, DQ alpha 1 [K06752]
  HLA-DQA2 (3118): major histocompatibility complex, class II, DQ alpha 2 [K06752]
  HLA-DQB1 (3119): major histocompatibility complex, class II, DQ beta 1 [K06752]
  HLA-DQB2 (3120): major histocompatibility complex, class II, DQ beta 2 [K06752]
  HLA-DRA (3122): major histocompatibility complex, class II, DR alpha [K06752]
  HLA-DRB1 (3123): major histocompatibility complex, class II, DR beta 1 [K06752]
  HLA-DRB3 (3125): major histocompatibility complex, class II, DR beta 3 [K06752]
  HLA-DRB4 (3126): major histocompatibility complex, class II, DR beta 4 [K06752]
  HLA-DRB5 (3127): major histocompatibility complex, class II, DR beta 5 [K06752]
  ICAM1 (3383): intercellular adhesion molecule 1 [K06490]
  IFNG (3458): interferon gamma [K04687]
  IL1A (3552): interleukin 1 alpha [K04383]
  IL1B (3553): interleukin 1 beta [K04519]
  IL6 (3569): interleukin 6 [K05405]
  CXCL8 (3576): C-X-C motif chemokine ligand 8 [K10030]
  IL11 (3589): interleukin 11 [K05417]
  IL15 (3600): interleukin 15 [K05433]
  IL17A (3605): interleukin 17A [K05489]
  IL18 (3606): interleukin 18 [K05482]
  ITGAL (3683): integrin subunit alpha L [K05718]
  ITGB2 (3689): integrin subunit beta 2 [K06464]
  JUN (3725): Jun proto-oncogene, AP-1 transcription factor subunit [K04448]
  LTB (4050): lymphotoxin beta [K03157]
  CCL3L3 (414062): C-C motif chemokine ligand 3 like 3 [K05408]
  MMP1 (4312): matrix metallopeptidase 1 [K01388; EC 3.4.24.7]
  MMP3 (4314): matrix metallopeptidase 3 [K01394; EC 3.4.24.17]
  ATP6V0A4 (50617): ATPase H+ transporting V0 subunit a4 [K02154]
  ATP6V1D (51382): ATPase H+ transporting V1 subunit D [K02149]
  IL23A (51561): interleukin 23 subunit alpha [K05426]
  ATP6V1H (51606): ATPase H+ transporting V1 subunit H [K02144]
  ATP6V1A (523): ATPase H+ transporting V1 subunit A [K02145; EC 7.1.2.2]
  ATP6V1B1 (525): ATPase H+ transporting V1 subunit B1 [K02147]
  ATP6V1B2 (526): ATPase H+ transporting V1 subunit B2 [K02147]
  ATP6V0C (527): ATPase H+ transporting V0 subunit c [K02155]
  ATP6V1C1 (528): ATPase H+ transporting V1 subunit C1 [K02148]
  ATP6V1E1 (529): ATPase H+ transporting V1 subunit E1 [K02150]
  ATP6V0B (533): ATPase H+ transporting V0 subunit b [K03661]
  ATP6V1G2 (534): ATPase H+ transporting V1 subunit G2 [K02152]
  ATP6V0A1 (535): ATPase H+ transporting V0 subunit a1 [K02154]
  ATP6AP1 (537): ATPase H+ transporting accessory protein 1 [K03662]
  ACP5 (54): acid phosphatase 5, tartrate resistant [K14379; EC 3.1.3.2]
  PTH (5741): parathyroid hormone [K05261]
  CCL2 (6347): C-C motif chemokine ligand 2 [K14624]
  CCL3 (6348): C-C motif chemokine ligand 3 [K05408]
  CCL3L1 (6349): C-C motif chemokine ligand 3 like 1 [K05408]
  CCL5 (6352): C-C motif chemokine ligand 5 [K12499]
  CCL20 (6364): C-C motif chemokine ligand 20 [K14625]
  CXCL6 (6372): C-X-C motif chemokine ligand 6 [K05506]
  CXCL5 (6374): C-X-C motif chemokine ligand 5 [K05506]
  CXCL12 (6387): C-X-C motif chemokine ligand 12 [K10031]
  TEK (7010): TEK receptor tyrosine kinase [K05121; EC 2.7.10.1]
  TGFB1 (7040): transforming growth factor beta 1 [K13375]
  TGFB2 (7042): transforming growth factor beta 2 [K13376]
  TGFB3 (7043): transforming growth factor beta 3 [K13377]
  TLR2 (7097): toll like receptor 2 [K10159]
  TLR4 (7099): toll like receptor 4 [K10160]
  TNF (7124): tumor necrosis factor [K03156]
  VEGFA (7422): vascular endothelial growth factor A [K05448]
  TNFSF11 (8600): TNF superfamily member 11 [K05473]
  TNFSF13 (8741): TNF superfamily member 13 [K05475]
  TNFRSF11A (8792): TNF receptor superfamily member 11a [K05147]
  ATP6V0E1 (8992): ATPase H+ transporting V0 subunit e1 [K02153]
  ATP6V1E2 (90423): ATPase H+ transporting V1 subunit E2 [K02150]
  ATP6V0D1 (9114): ATPase H+ transporting V0 subunit d1 [K02146]
  ATP6V1F (9296): ATPase H+ transporting V1 subunit F [K02151]
  CD28 (940): CD28 molecule [K06470]
  CD80 (941): CD80 molecule [K05412]
  CD86 (942): CD86 molecule [K05413]
  ATP6V1G1 (9550): ATPase H+ transporting V1 subunit G1 [K02152]

Compounds on the reference map, across all species
H+; Prostaglandin E2; Vitamin D3

The pathway described above: Rheumatoid arthritis - Homo sapiens (human)
KEGG pathway hsa05323
Class: Human Diseases > Immune disease

Rheumatoid arthritis (RA) is a chronic autoimmune joint disease where persistent inflammation affects bone remodeling leading to progressive bone destruction. In RA, abnormal activation of the immune system elevates pro-inflammatory cytokines and chemokines levels, which can promote synovial angiogenesis and leukocyte infiltration. The synovium forms a hyperplastic pannus with infiltrated macrophage-like and fibroblast-like synoviocytes and invades joints by secreting proteinases and inducing osteoclast differentiation.

Diseases
  Rheumatoid arthritis (H00630)

Drugs
  Etanercept (USAN/INN); Adalimumab (USAN/INN); Infliximab (USAN/INN); Abatacept (USAN/INN); Certolizumab pegol (USAN/INN); Golimumab (USAN/INN); Baminercept (USAN/INN); Odanacatib (JAN/USAN); Atacicept (USAN/INN); Secukinumab (USAN/INN); Diclofenac etalhyaluronate sodium (JAN); Gimsilumab (USAN/INN); Otilimab (USAN)

Related pathways
  VEGF signaling pathway; Osteoclast differentiation; Toll-like receptor signaling pathway; Th17 cell differentiation; T cell receptor signaling pathway; Leukocyte transendothelial migration

References
  Zwerina J et al. Pathogenesis of rheumatoid arthritis: targeting cytokines. Ann N Y Acad Sci 1051:716-29 (2005) doi:10.1196/annals.1361.116
  Szekanecz Z et al. Chemokines and chemokine receptors in arthritis. Front Biosci (Schol Ed) 2:153-67 (2010) doi:10.2741/53
  Isaacs JD. The changing face of rheumatoid arthritis: sustained remission for all? Nat Rev Immunol 10:605-11 (2010) doi:10.1038/nri2804
  Strand V et al. Biologic therapies in rheumatology: lessons learned, future directions. Nat Rev Drug Discov 6:75-92 (2007) doi:10.1038/nrd2196
  Bartok B and Firestein GS. Fibroblast-like synoviocytes: key effector cells in rheumatoid arthritis. Immunol Rev 233:233-55 (2010) doi:10.1111/j.0105-2896.2009.00859.x
  Dai SM et al. Cellular targets of interleukin-18 in rheumatoid arthritis. Ann Rheum Dis 66:1411-8 (2007) doi:10.1136/ard.2006.067793
  Koch AE. Review: angiogenesis: implications for rheumatoid arthritis. Arthritis Rheum 41:951-62 (1998) PMID:9627005
  Szekanecz Z et al. Angiogenesis and vasculogenesis in rheumatoid arthritis. Curr Opin Rheumatol 22:299-306 (2010) doi:10.1097/BOR.0b013e328337c95a
  Brunner-Weinzierl MC et al. Multiple functions for CD28 and cytotoxic T lymphocyte antigen-4 during different phases of T cell responses: implications for arthritis and autoimmune diseases. Arthritis Res Ther 6:45-54 (2004) doi:10.1186/ar1158
  Theill LE et al. RANK-L and RANK: T cells, bone loss, and mammalian evolution. Annu Rev Immunol 20:795-823 (2002) doi:10.1146/annurev.immunol.20.100301.064753
  Mensah KA et al. The emerging field of osteoimmunology. Immunol Res 45:100-13 (2009) doi:10.1007/s12026-009-8093-x
  Takayanagi H et al. Interplay between interferon and other cytokine systems in bone metabolism. Immunol Rev 208:181-93 (2005) doi:10.1111/j.0105-2896.2005.00337.x
  Takayanagi H. New immune connections in osteoclast formation. Ann N Y Acad Sci 1192:117-23 (2010) doi:10.1111/j.1749-6632.2009.05303.x
  Nakashima T and Takayanagi H. Osteoimmunology: crosstalk between the immune and bone systems. J Clin Immunol 29:555-67 (2009) doi:10.1007/s10875-009-9316-6
  Nakashima T and Takayanagi H. Osteoclasts and the immune system. J Bone Miner Metab 27:519-29 (2009) doi:10.1007/s00774-009-0089-z
  Takayanagi H. Osteoimmunology: shared mechanisms and crosstalk between the immune and bone systems. Nat Rev Immunol 7:292-304 (2007) doi:10.1038/nri2062
  Fox DA et al. Cell-cell interactions in rheumatoid arthritis synovium. Rheum Dis Clin North Am 36:311-23 (2010) doi:10.1016/j.rdc.2010.02.004
  Rho J et al. Osteoimmunology: interactions of the immune and skeletal systems. Mol Cells 17:1-9 (2004)
